Pathway figure: “central” RP–Bmp pathway in dorsal telencephalic patterning and MIH HPE
Paper: Central Roles of the Roof Plate in Telencephalic Development and Holoprosencephaly. Xun Cheng, et al. J Neurosci. 2006 Jul 19;26(29):7640-7649. PMC6674267, F7
Automatic matches of the figure's words to Homo sapiens gene names (unchecked): BMP10, GDF2, BMP8A, GDF6, BMP1, BMP15, GDF3, LHX5, BMP5, BMP2, BMP3, BMP4, GDF1, GDF7, BMP8B, GDF5, ZIC2, BMP7, BMP6

Caption: The “central” RP–Bmp pathway in dorsal telencephalic patterning and MIH HPE. A, Normal development. Zic2 induces the RP, which produces Bmps that generate a Bmp activity gradient in the dorsal telencephalon. This activity gradient then directs dorsal midline induction (tCPe and cortical hem in orange and brown, respectively) and dorsal cortical patterning. LHX5 also acts upstream of the RP, and the RP exerts negative feedback that restricts Zic2 and Lhx5 expression to the midline. B, Pathways to MIH HPE. Two independent pathways give rise to RP deficits that ultimately lead to MIH HPE. In the first pathway, the RP deficit results from failed induction as a result of reduced Zic2 function. In the second (Zic2-independent) pathway, RP dysfunction arises from excessive RP cell death, which leads to reduced Bmp signaling in the dorsal telencephalon. In addition to ZIC2 mutations, candidate inducers of MIH HPE include LHX5 mutations, factors that exacerbate RP cell death (including increased Bmp signaling) and mutations that decrease Bmp signaling. For additional details, see Discussion.
